CHL1 (SGD:S000005929)
Organism: Saccharomyces cerevisiae S288C
Type: Gene Ontology causal activity model

Annotated activities:
- CHL1 has DNA helicase activity [mutant phenotype: PMID 10931920]
- CHL1 acts in interstrand cross-link repair [genetic interaction: PMID 22912599]
- CHL1 acts in establishment of sister chromatid cohesion [mutant phenotype: PMID 23334284]
- CHL1 acts in mitotic sister chromatid cohesion [mutant phenotype: PMID 15020404]
Other statements:
- CHL1 (located in chromatin) [mutant phenotype: PMID 24086532]